Emtricitabine (JAN/USAN/INN)
KEGG drug D01199
Also called: Emtriva (TN)

[Properties]
- Formula: C8H10FN3O3S
- Exact mass: 247.0427
- Mol weight: 247.25

[Efficacy]
- Antiviral, Reverse transcriptase inhibitor

[Diseases]
- HIV-1 infection

[Targets]
- HIV-1 reverse transcriptase

[Pathways of the targets]
- Viral genome structure (ko03230)
- Viral replication (ko03240)
- Viral life cycle - HIV-1 (ko03250)

[Metabolism]
- Transporter: SLC22A8

[Class]
- Antiviral
- DG01890  Nucleoside reverse transcriptase inhibitor (NRTI)
- DG01440  Arabinofuranosyl type antiviral
- DG03107  Anti-HIV agent
- DG01656  HIV reverse transcriptase inhibitor
- Transporter substrate
- DG02860  SLC22A8 substrate

[Classification]
- Anatomical Therapeutic Chemical (ATC) classification > J ANTIINFECTIVES FOR SYSTEMIC USE > J05 ANTIVIRALS FOR SYSTEMIC USE > J05A DIRECT ACTING ANTIVIRALS > J05AF Nucleoside and nucleotide reverse transcriptase inhibitors > J05AF09 Emtricitabine
- USP drug classification > Antivirals > Anti-HIV Agents, Nucleoside and Nucleotide Reverse Transcriptase Inhibitors (NRTI) > Emtricitabine
- Drug groups > Antiviral > DG01890  Nucleoside reverse transcriptase inhibitor (NRTI)
- Drug groups > Antiviral > DG01440  Arabinofuranosyl type antiviral
- Drug groups > Antiviral > DG03107  Anti-HIV agent > DG01656  HIV reverse transcriptase inhibitor
- Drug groups > Transporter substrate > DG02860  SLC22A8 substrate
- Drug classes > Antiviral > DG03107  Anti-HIV agent
- Antimicrobials > Antivirals > Genome replication inhibitor > HIV reverse transcriptase inhibitor
- Antimicrobials abbreviations > Antivirals > Genome replication inhibitor > HIV reverse transcriptase inhibitor
- New drug approvals in the USA [br08319.html] > New molecular entities and new therapeutic biological products
- New drug approvals in Europe [br08329.html] > European public assessment reports (EPAR) authorised medicine
- New drug approvals in Japan [br08318.html] > Drugs with new active ingredients
- New drug approvals in the USA, Europe and Japan [br08328.html] > Approval dates by FDA, EMA and PMDA
- Drug metabolizing enzymes and transporters [br08309.html] > Drug transporters

[Comment]
- Same as: C12599
- ATC code: J05AF09
- Product: D01199<US>
- Product (mixture): D02297<JP/US> D10571<US> D10755<JP/US> D10756<US> D10835<JP/US> D10836<JP/US> D10851<US> D11039<JP/US> D11382<JP/US>

[Cross-references]
- CAS: 143491-57-0
- PubChem: 7848262
- PDB-CCD: ETV[PDBj]
- LigandBox: D01199
